microRNA: hsa-miR-3190-5p
Species: Homo sapiens
Database: miRTarBase
Content: experimentally tested microRNA to target interactions; genes are those of the organism named

Weak evidence from HITS-CLIP, PMID 19536157 (18):
- CD300LG (CD300 molecule like family member g)
- CPM (carboxypeptidase M)
- CYCS (cytochrome c, somatic)
- EDN2 (endothelin 2)
- ELOVL7 (ELOVL fatty acid elongase 7)
- FEM1A (fem-1 homolog A)
- GRAP2 (GRB2 related adaptor protein 2)
- LINC00598 (long independently transcribed non-coding RNA 598)
- MOB3A (MOB kinase activator 3A)
- NDUFAF3 (NADH:ubiquinone oxidoreductase complex assembly factor 3)
- NQO2 (N-ribosyldihydronicotinamide:quinone dehydrogenase 2)
- PKDREJ (polycystin family receptor for egg jelly)
- RRP8 (ribosomal RNA processing 8)
- SPA17 (sperm autoantigenic protein 17)
- TIGAR (TP53 induced glycolysis regulatory phosphatase)
- TMEM184A (transmembrane protein 184A)
- URM1 (ubiquitin related modifier 1)
- YTHDC1 (YTH N6-methyladenosine RNA binding protein C1)

Weak evidence from HITS-CLIP, PMID 23313552 (77):
GGA2, NUP155, GLP2R, HAUS5, H2BC11, PCDHB11, UBE2B, STEEP1, NEK4, MYO10, KIF5B, PGPEP1, CLCC1, SMU1, EMC10, FYTTD1, SCIMP, ZNF652, ZNF70, KLHL26, PCSK6, PM20D2, CNKSR3, DCUN1D5, RBM28,
AHCY, SF3B3, GGCX, NUDT7, SLC11A2, AMD1, GPR157, TIPIN, PLAAT3, GABPB1, PAPOLG, MDM2, RNF207, SCO1, ORC6, GLUL, ERCC1, LYRM4, LHX4, TBC1D15, CRNKL1, CBS, SLC10A6, IFNLR1, TRIM45,
PHAX, NOA1, DNAJC28, MRPL12, QPCTL, CARD8, ACOT13, LUZP2, EVC, MAU2, ARSB, MAGI3, MRPS30, TMEM127, PNPO, SLC25A34, OTUD7B, PURB, SCAMP4, APOC3, ZNF329, TCTN2, RBM12B, MRO, WDR13,
ENAH, MOB1B

Weak evidence from HITS-CLIP, PMID 23706177 (1):
- MUC20 (mucin 20, cell surface associated)

Weak evidence from HITS-CLIP, PMID 23824327 (52):
- ACOT2 (acyl-CoA thioesterase 2)
- ACOX1 (acyl-CoA oxidase 1)
- ADAT1 (adenosine deaminase tRNA specific 1)
- ANAPC7 (anaphase promoting complex subunit 7)
- APAF1 (apoptotic peptidase activating factor 1)
- ART4 (ADP-ribosyltransferase 4 (inactive) (Dombrock blood group))
- ATP1B4 (ATPase Na+/K+ transporting family member beta 4)
- BLOC1S5 (biogenesis of lysosomal organelles complex 1 subunit 5)
- CHMP1B (charged multivesicular body protein 1B)
- DBT (dihydrolipoamide branched chain transacylase E2)
- FFAR4 (free fatty acid receptor 4)
- FUT1 (fucosyltransferase 1 (H blood group))
- GDE1 (glycerophosphodiester phosphodiesterase 1)
- GREB1 (growth regulating estrogen receptor binding 1)
- GTF2F1 (general transcription factor IIF subunit 1)
- HASPIN (histone H3 associated protein kinase)
- IPO9 (importin 9)
- ITGA1 (integrin subunit alpha 1)
- LIPC (lipase C, hepatic type)
- LYPLA1 (lysophospholipase 1)
- MCUR1 (mitochondrial calcium uniporter regulator 1)
- MINDY2 (MINDY lysine 48 deubiquitinase 2)
- NOL9 (nucleolar protein 9)
- NT5DC3 (5'-nucleotidase domain containing 3)
- ORAI2 (ORAI calcium release-activated calcium modulator 2)
- PABPC1L2A (poly(A) binding protein cytoplasmic 1 like 2A)
- PAPLN (papilin, proteoglycan like sulfated glycoprotein)
- PDE12 (phosphodiesterase 12)
- PGM3 (phosphoglucomutase 3)
- PREX2 (phosphatidylinositol-3,4,5-trisphosphate dependent Rac exchange factor 2)
- PRR11 (proline rich 11)
- PTGES3L (prostaglandin E synthase 3 like)
- RAD51 (RAD51 recombinase)
- ROR1 (ROR family WNT receptor 1)
- RPS6 (ribosomal protein S6)
- SAMD15 (sterile alpha motif domain containing 15)
- SFR1 (SWI5 dependent homologous recombination repair protein 1)
- SKIC3 (SKI3 subunit of superkiller complex)
- SLC1A2 (solute carrier family 1 member 2)
- SLC25A11 (solute carrier family 25 member 11)
- SLC25A2 (solute carrier family 25 member 2)
- SLCO5A1 (solute carrier organic anion transporter family member 5A1)
- SYT11 (synaptotagmin 11)
- TTC28 (tetratricopeptide repeat domain 28)
- UNC5B (unc-5 netrin receptor B)
- VPS8 (VPS8 subunit of CORVET complex)
- WEE1 (WEE1 G2 checkpoint kinase)
- ZNF273 (zinc finger protein 273)
- ZNF384 (zinc finger protein 384)
- ZNF708 (zinc finger protein 708)
- ZNF793 (zinc finger protein 793)
- ZNF891 (zinc finger protein 891)

Weak evidence from HITS-CLIP, PMID 24906430 (2):
ABCF3, PARP15

Weak evidence from HITS-CLIP, PMID 27418678 (2):
- RAB3IP (RAB3A interacting protein)
- ZFP69B (ZFP69 zinc finger protein B)

Weak evidence from HITS-CLIP, PMID 28735896 (1):
CPLANE2

Weak evidence from PAR-CLIP, PMID 20371350 (3):
STAT2, KLF13, P2RX3

Weak evidence from PAR-CLIP, PMID 21572407 (6):
MED21, SHISA9, BUB1, FICD, RAB32, OPHN1

Weak evidence from PAR-CLIP, PMID 22012620 (3):
SFT2D2, FRK, ITFG2

Weak evidence from PAR-CLIP, PMID 22100165 (1):
ZNF646

Weak evidence from PAR-CLIP, PMID 22291592 (7):
- GPAM (glycerol-3-phosphate acyltransferase, mitochondrial)
- SLC16A10 (solute carrier family 16 member 10)
- LTBP2 (latent transforming growth factor beta binding protein 2)
- TNPO2 (transportin 2)
- GINS2 (GINS complex subunit 2)
- RTKN (rhotekin)
- RGMA (repulsive guidance molecule BMP co-receptor a)

Weak evidence from PAR-CLIP, PMID 23446348 (27):
- TMT1A (thiol methyltransferase 1A)
- ZNF345 (zinc finger protein 345)
- FHL2 (four and a half LIM domains 2)
- RAB42 (RAB42, member RAS oncogene family)
- LSM3 (LSM3 homolog, U6 small nuclear RNA and mRNA degradation associated)
- EBNA1BP2 (EBNA1 binding protein 2)
- KPNA4 (karyopherin subunit alpha 4)
- BCKDK (branched chain keto acid dehydrogenase kinase)
- RNF222 (ring finger protein 222)
- SNX22 (sorting nexin 22)
- PLA2G2C (phospholipase A2 group IIC)
- USP9X (ubiquitin specific peptidase 9 X-linked)
- IFNAR1 (interferon alpha and beta receptor subunit 1)
- SLC67A2 (solute carrier family 67 member 2)
- ESR2 (estrogen receptor 2)
- TIMELESS (timeless circadian regulator)
- TCF7L2 (transcription factor 7 like 2)
- ZNF565 (zinc finger protein 565)
- DCAF7 (DDB1 and CUL4 associated factor 7)
- TSLIG2 (tRNA splicing ligase complex subunit 2)
- ZNF460 (zinc finger protein 460)
- CD36 (CD36 molecule (CD36 blood group))
- SFTPB (surfactant protein B)
- URGCP (upregulator of cell proliferation)
- RAP2B (RAP2B, member of RAS oncogene family)
- EMC7 (ER membrane protein complex subunit 7)
- S1PR2 (sphingosine-1-phosphate receptor 2)

Weak evidence from PAR-CLIP, PMID 23592263 (22):
- AGXT (alanine--glyoxylate aminotransferase)
- ALKBH5 (alkB homolog 5, RNA demethylase)
- C5orf22 (chromosome 5 open reading frame 22)
- CHTF8 (chromosome transmission fidelity factor 8)
- FLYWCH2 (FLYWCH family member 2)
- GNL3L (G protein nucleolar 3 like)
- HEXA (hexosaminidase subunit alpha)
- LAMC1 (laminin subunit gamma 1)
- LAMTOR3 (late endosomal/lysosomal adaptor, MAPK and MTOR activator 3)
- MAG (myelin associated glycoprotein)
- MAPK8 (mitogen-activated protein kinase 8)
- MAPKAPK5 (MAPK activated protein kinase 5)
- MRRF (mitochondrial ribosome recycling factor)
- MSMO1 (methylsterol monooxygenase 1)
- PHF13 (PHD finger protein 13)
- PHLDA2 (pleckstrin homology like domain family A member 2)
- RPL22L1 (ribosomal protein L22 like 1)
- SERAC1 (serine active site containing 1)
- SIRAL2 (SIR2 antiphage like 2)
- TMPPE (transmembrane protein with metallophosphoesterase domain)
- ZNF101 (zinc finger protein 101)
- ZNF610 (zinc finger protein 610)

Weak evidence from PAR-CLIP, PMID 23708386 (1):
- GDF11 (growth differentiation factor 11)

Weak evidence from PAR-CLIP, PMID 24398324 (6):
ABI2 DCTN5 LYRM2 RPS21 TSKU ZMAT3

Weak evidence from PAR-CLIP, PMID 26701625 (5):
- KREMEN1 (kringle containing transmembrane protein 1)
- PTPA (protein phosphatase 2 phosphatase activator)
- TOR2A (torsin family 2 member A)
- TRIM28 (tripartite motif containing 28)
- USP22 (ubiquitin specific peptidase 22)

Weak evidence from PAR-CLIP, PMID 27292025 (51):
HOGA1, PADI4, KDELR1, ESCO1, CTH, SP140L, TPM3, PDK3, FBXL3, CFAP97D1, MED29, PTPRB, DPPA4, GRSF1, INAFM1, ZKSCAN7, ATP6V0A2, ARHGAP29, APOL6, SNIP1, ZNF699, GSR, NLRC3, ELAPOR1, FKBP5,
FOXRED2, WDR76, CD180, PRECSIT, EPCIP-AS1, ATP5MC3, OTULIN, ZNF549, ZBTB8A, POLI, COLGALT1, PROSER2, SLC48A1, SAMD5, SLFN12L, ADA2, C1GALT1C1, BSND, ZNF660, PTCD2, CCNT1, KIAA0513, ORC2, CENPA, STC2,
RGS9BP
